activated RAF complex (activated RAF complex [plasma membrane])
Signalling relations curated in SPIKE. Organism: Homo sapiens.
Generated from Reactome activated_RAF_complex__plasma_membrane_1

- Complex with members: Ras GTPases, RAF1, YWHAB